4,5-Dihydro-1-(3-(trifluoromethyl)phenyl)-1H-pyrazol-3-amine
Mus musculus, Comparative Toxicogenomics Database, MeSH D015772

4,5-Dihydro-1-(3-(trifluoromethyl)phenyl)-1H-pyrazol-3-amine results in decreased activity of protein:
- Alox5 (PMID 3145369)
